# ITGAV-ITGB3-SPP1 complex

Organism: Homo sapiens
Source: CORUM
Purification: affinity chromatography technology; coimmunoprecipitation; cross-linking study
Reference: PMID 9256478

The interaction of OPN with alpha(v)beta3 integrin, expressed on CASMCs (coronary artery smooth muscle cells), causes migration, extracellular matrix invasion, and proliferation.

Subunits (3):
- SPP1 (secreted phosphoprotein 1): Osteopontin
- ITGB3 (integrin subunit beta 3): Integrin beta-3
- ITGAV (integrin subunit alpha V): Integrin alpha-V

Synonyms: integrin complex
Functions: cell morphogenesis; cell growth; cell migration
